Organism: Homo sapiens
EC: 3.4.11.9
Location: Cytoplasmic
General function: Involved in cellular process
Specific function: Release of any N-terminal amino acid, including proline, that is linked to proline, even from a dipeptide or tripeptide
Domains: AMP_N (PF05195), Peptidase_M24 (PF00557)

## Associated metabolites
Manganese; Cobalt; Prolyl; Tripeptide

## Gene Ontology
Function: cation binding; aminopeptidase activity; exopeptidase activity; manganese ion binding; peptidase activity, acting on l-amino acid peptides; peptidase activity; ion binding; metal ion binding; binding; transition metal ion binding; catalytic activity; hydrolase activity
Process: cellular process

## References
PMID 14702039, PMID 15489334, PMID 10591208, PMID 17974005, PMID 15461802, PMID 15708373

Protein: Probable Xaa-Pro aminopeptidase 3 (gene XPNPEP3, UniProt Q9NQH7, HMDBP08858, locus 22q13.2); also called APP3, Aminopeptidase P3, X-Pro aminopeptidase 3